NPR3 (SGD:S000001015)
Organism: Saccharomyces cerevisiae S288C
Type: Gene Ontology causal activity model

Annotated activities:
- NPR3 acts in negative regulation of TORC1 signaling (part of cellular response to amino acid starvation) [mutant phenotype: PMID 19521502]
- NPR3 acts in negative regulation of TORC1 signaling (part of cellular response to nitrogen starvation) [mutant phenotype: PMID 25046117]
- NPR3 acts in negative regulation of TORC1 signaling [genetic interaction: PMID 23716719]
- NPR3 acts in positive regulation of autophagy (part of cellular response to nitrogen starvation) [genetic interaction: PMID 25046117]
- NPR3 has no recorded molecular function [no data found: GO_REF:0000015]
- NPR3 acts in meiotic cell cycle [mutant phenotype: PMID 18069899]
- NPR3 acts in regulation of autophagosome assembly [mutant phenotype: PMID 21900499]
- NPR3 acts in negative regulation of small GTPase mediated signal transduction [genetic interaction: PMID 23716719]
- NPR3 acts in pseudohyphal growth [mutant phenotype: PMID 24603354]
Other statements:
- NPR3 (part of GATOR1 complex) [direct assay: PMID 21900499]
- NPR3 (part of Seh1-associated complex) [direct assay: PMID 21454883]